terminolate + UDP-alpha-D-glucose = terminolic acid 28-O-beta-D-glucoside + UDP
Rhea reaction RHEA:84943

Left side:
- terminolate: CHEBI:234051; formula C30H47O6, charge -1; SMILES CC1(C)CC[C@]2(C(=O)[O-])CC[C@]3(C)C(=CC[C@@H]4[C@@]5(C)C[C@@H](O)[C@H](O)[C@@](C)(CO)[C@@H]5[C@H](O)C[C@]43C)[C@@H]2C1
- UDP-alpha-D-glucose [UDP-α-D-glucose(2−)]: CHEBI:58885; formula C15H22N2O17P2, charge -2; SMILES O=c1ccn([C@@H]2O[C@H](COP(=O)([O-])OP(=O)([O-])O[C@H]3O[C@H](CO)[C@@H](O)[C@H](O)[C@H]3O)[C@@H](O)[C@H]2O)c(=O)[nH]1
Right side:
- terminolic acid 28-O-beta-D-glucoside [terminolic acid 28-O-β-D-glucoside]: CHEBI:234055; formula C36H58O11, charge 0; SMILES CC1(C)CC[C@]2(C(=O)O[C@@H]3O[C@H](CO)[C@@H](O)[C@H](O)[C@H]3O)CC[C@]3(C)C(=CC[C@@H]4[C@@]5(C)C[C@@H](O)[C@H](O)[C@@](C)(CO)[C@@H]5[C@H](O)C[C@]43C)[C@@H]2C1
- UDP [UDP(3−)]: CHEBI:58223; formula C9H11N2O12P2, charge -3; SMILES O=c1ccn([C@@H]2O[C@H](COP(=O)([O-])OP(=O)([O-])[O-])[C@@H](O)[C@H]2O)c(=O)[nH]1
Reaction SMILES (left to right): [H][C@]12CC=C3[C@]4([H])CC(C)(C)CC[C@]4(C(=O)[O-])CC[C@@]3(C)[C@]1(C)C[C@@H](O)[C@]1([H])[C@]2(C)C[C@@H](O)[C@H](O)[C@@]1(C)CO.O=C1C=CN([C@@H]2O[C@H](COP(=O)([O-])OP(=O)([O-])O[C@H]3O[C@H](CO)[C@@H](O)[C@H](O)[C@H]3O)[C@@H](O)[C@H]2O)C(=O)N1>>[H][C@]12CC=C3[C@]4([H])CC(C)(C)CC[C@]4(C(=O)O[C@@H]4O[C@H](CO)[C@@H](O)[C@H](O)[C@H]4O)CC[C@@]3(C)[C@]1(C)C[C@@H](O)[C@]1([H])[C@]2(C)C[C@@H](O)[C@H](O)[C@@]1(C)CO.O=C1C=CN([C@@H]2O[C@H](COP(=O)([O-])OP(=O)([O-])[O-])[C@@H](O)[C@H]2O)C(=O)N1
Status: approved, chemically balanced.

Literature: PMID:40215734
